E3 ubiquitin ligase: klhl12 (kelch like family member 12)
Species: Danio rerio
Database: UbiBrowser, known E3 ligase substrates
Description: E3 family: BTB_3

Substrates (1):
- DSH: PMID 16547521
